EC 3.1.6.17: D-lactate-2-sulfatase

Reaction catalysed:
- (R)-2-O-sulfolactate + H2O = (R)-lactate + sulfate + H(+)
Comments:
- Highly specific.
Class: Hydrolases (EC 3.-.-.-) > Acting on ester bonds (EC 3.1.-.-) > Sulfuric ester hydrolases (EC 3.1.6.-)
Rhea reactions: (R)-2-O-sulfolactate + H2O = (R)-lactate + sulfate + H(+) (RHEA:20337)
